PGLYRP4: innate immunity interactions
Curated in InnateDB. Organism: Homo sapiens.

PGLYRP3 interacts with PGLYRP4 (physical association). anti tag coimmunoprecipitation, embryo, PMID 16354652
PGLYRP4 physically associates with PGLYRP4 (physical association). anti tag coimmunoprecipitation, embryo, PMID 16354652